plxna2 (ZFIN:ZDB-GENE-090311-6)
GO-CAM causal activity model. Organism: Danio rerio.

Annotated activities:
- plxna2 acts causally upstream of or within eye development [PMID 29091353]
- plxna2 acts causally upstream of or within optic vesicle formation [PMID 24917502]